S100A11 (S100 calcium binding protein A11)
Signalling relations curated in SPIKE. Organism: Homo sapiens.

Interacts with: EGFR (Y2H) [PMID 17145710]; HLA-B (Y2H) [PMID 17145710, 17353931]; ANXA1 (IP) [PMID 16189514]; NUCLEOLIN (IP) [PMID 16189514]; S100A11 (Y2H) [PMID 10913138]; S100A11 (Y2H) [PMID 10913138]; S100B (IP) [PMID 16189514]; TRAF6 (Y2H) [PMID 17145710, 17353931]; EPB41 (Y2H) [PMID 17145710, 17353931]; VHL (Y2H) [PMID 17145710]